C1b-C8x:*-*:C8y+C8y-C8y+C8y; C4a-C8x:O4a+*-*+C8y:C8y-C8y; C5x-C8y:O5x+*-*+C8x:C2y+N1x-C8y+N4x; N4x-N5x:*-*:C8y+C8y-C8y+C8y
KEGG reaction class RC03394 (atom-type changes at the reaction centre, the different atoms and the matched atoms)

Substrate-product pairs:
* Pheophorbide a / Red chlorophyll catabolite

Reactions:
* Pheophorbide a + 2 Reduced ferredoxin + 2 H+ + Oxygen <=> Red chlorophyll catabolite + 2 Oxidized ferredoxin (R08921)

Pathways:
* Porphyrin and chlorophyll metabolism (rn00860)
* Biosynthesis of secondary metabolites (rn01110)

Orthologs:
* pheophorbide a oxygenase [EC:1.14.15.17] (K13071)
